Sco-GEM: Aromatic Compounds Degradation, Toluene Pathway
Organism: Streptomyces coelicolor A3(2)
7 reactions and 7 genes.
The model file names no subsystems; reactions are grouped by the subsystem or pathway that their identifiers have in BiGG, VMH, KEGG or MetaCyc, so a group may be only a fragment of its pathway.

reaction | equation | compartment | EC | gene rule | PMID
3MBZALDH: 3-methylbenzyl alcohol dehydrogenase | 3-methylbenzylalcohol + Nicotinamide adenine dinucleotide → 3-methylbenzaldehyde + H+ + Nicotinamide adenine dinucleotide - reduced | cytoplasm | 1.1.1.90 | G_SCO6442 | -
3MBZDH: 3-tolualdehyde dehydrogenase | 3-methylbenzaldehyde + H2O + Nicotinamide adenine dinucleotide → 2 H+ + m-toluate + Nicotinamide adenine dinucleotide - reduced | cytoplasm | 1.2.1.28 | G_SCO7436 | -
4MBZALDH: 4-methylbenzyl alcohol dehydrogenase | 4-methylbenzylalcohol + Nicotinamide adenine dinucleotide → 4-methylbenzaldehyde + H+ + Nicotinamide adenine dinucleotide - reduced | cytoplasm | 1.1.1.90 | G_SCO6442 | -
4MBZDH: 4-tolualdehyde dehydrogenase | 4-methylbenzaldehyde + H2O + Nicotinamide adenine dinucleotide → 2 H+ + Nicotinamide adenine dinucleotide - reduced + 4-toluenecarboxylate | cytoplasm | 1.2.1.28 | G_SCO7436 | -
CAT23DOX: catechol 2,3-dioxygenase;catechol dioxygenase | CATECHOL + O2 → (2Z,4E)-2-hydroxy-6-oxohexa-2,4-dienoate + H+ | cytoplasm | 1.13.11.2 | G_SCO6304 | -
HMSD: 2-hydroxymuconate 6-semialdehyde dehydrogenase;2-hydroxymuconate-6-semialdehyde dehydrogenase;2-hydroxymuconate semialdehyde dehydrogenase | (2Z,4E)-2-hydroxy-6-oxohexa-2,4-dienoate + H2O + Nicotinamide adenine dinucleotide → (2Z,4E)-2-hydroxyhexa-2,4-dienedioate + 2 H+ + Nicotinamide adenine dinucleotide - reduced | cytoplasm | 1.2.1.85 | SCK13.05c or SCO5666 or G_SCO7139 | -
4OT: 2-hydroxymuconate tautomerase;4-oxalocrotonate tautomerase | (2Z,4E)-2-hydroxyhexa-2,4-dienedioate ⇌ (3E)-2-oxohex-3-enedioate | cytoplasm | 5.3.2.6 | G_SCO4682 | -